Relations of Homo sapiens DNASE1L2 in Comparative Toxicogenomics Database, through Pathway Commons

DNASE1L2 is affected by 2,3,7,8-tetrachlorodibenzodioxine [PMID 23152189]; 4,4'-sulfonyldiphenol [PMID 31601247]; Arsenic [PMID 32525701]; Lactic Acid [PMID 30851411]; aristolochic acid A [PMID 33212167]; arsenite(3-) [PMID 23974009]; benzo[a]pyrene [PMID 27901495]; carmustine [PMID 15980968]; clothianidin [PMID 29044138]; isotretinoin [PMID 20436886]; sodium arsenite [PMID 34032870]; valproic acid [PMID 29154799].